Action of metformin in reducing diabetes
Anti-Inflammatory Potential of the Anti-Diabetic Drug Metformin in the Prevention of Inflammatory Complications and Infectious Diseases Including COVID-19: A Narrative Review. Trevor J. Plowman, et al. Int J Mol Sci. 2024 May;25(10). PMC11121530, F1

Mechanism of action of metformin in reducing diabetes. Metformin regulates critical components of glucose metabolism and insulin signaling pathways in various tissues. Upward arrow indicates increase and downward arrow indicates decrease. AMP: adenosine monophosphate; AMPK: AMP-activated protein kinase; CREB: cyclic AMP response element -binding protein; PEPCK: phosphoenolpyruvate carboxykinase; G6Pase: Glucose-6-phosphatase; GLUT4: glucose transporter 4; and GLP1: glucagon-like peptide

Candidate Homo sapiens genes, from OCR of the figure and alias matching: APRT, MFAP1, GCG, GLP1R, ZGLP1, PRKAA1, PRKAA2, PRKAB1, PRKAB2, PRKAG1, PRKAG2, PRKAG3, G6PC1, G6PC2, G6PC3, PCK2, SLC2A4, CRTC2, CREB1, CREB3, CREB5, CREB3L1, CREB3L2, CREB3L3, CREB3L4, CREM, ATF1, ATF2
